Possible Homo sapiens genes, matched automatically to the figure's text: SMAD3, CTNNB1, HMGB1, ILK

Caption: Regulating EMT by targeting autophagy. The autophagy attenuates EMT by inhibiting the overexpression of SNAIL and SLUG and activation of ROS-NF-κB-HIF-1α pathway. Moreover, ROS-induced NF-κB activation up-regulates SNAIL and MMPs expression to promote EMT. Additionally, autophagy accelerates lysosomal- mediated degradation of SNAIL and TWIST, resulting in EMT inhibition. On the other side, autophagy activation enhances EMT by increasing the expression of HMGB1, metastasis-associated protein oncostatin M and MMP-9, facilitating EMT markers expression in both RNA and protein levels accompany with promotion of TGF-β2/Smad signaling pathway activity, and up-regulating ILK by linking β-catenin and Smad signaling to induce EMT
Paper: Crosstalk between autophagy and epithelial-mesenchymal transition and its application in cancer therapy. Hong-Tao Chen, et al. Mol Cancer. 2019;18:101. PMC6533683, F10
Pathway figure: Regulating EMT by targeting autophagy
